EC 2.4.1.99: sucrose:sucrose fructosyltransferase (BRENDA) (part 2 of 3)
Reaction: 2 sucrose = D-glucose + beta-D-fructofuranosyl-(2->1)-beta-D-fructofuranosyl alpha-D-glucopyranoside

Protein in Aspergillus aculeatus: studied in [Ghazi 2007]
Substrates and products in Aspergillus aculeatus: the pure enzyme displays the preference: sucrose > raffinose > 1-kestose > nystose (in a ratio 100:24:10:6). Other carbohydrates, such as turanose, cellobiose, melibiose, leucrose, methyl-alpha-dglucopyranoside and stachyose are not substrates; products: (not stated) [Ghazi 2007]; sucrose + H2O -> D-fructose + D-glucose [Ghazi 2007]; sucrose + sucrose -> 1-kestose + nystose + fructosylnystose 18.7% (w/w) 1-kestose, 35.6% (w/w) nystose and 6.4% (w/w) fructosylnystose. The rest of carbohydrates in the mixture are fructose (minoritary), glucose and remaining sucrose [Ghazi 2007]
Activators (+) in Aspergillus aculeatus: SDS 1.5fold activation at 10 mM [Ghazi 2007]; sodium deoxycholate 1.4fold activation at 1 mM [Ghazi 2007]; Triton X-100 1.4fold activation at 5% (w/v) [Ghazi 2007]
Post-translational modification in Aspergillus aculeatus: glycoprotein enzyme possesses about 20% (w/w) carbohydrate [Ghazi 2007]
Subunits in Aspergillus aculeatus: dimer 2 * 65000, SDS-PAGE [Ghazi 2007]
Molecular weight in Aspergillus aculeatus: 65000 2 * 65000, SDS-PAGE [Ghazi 2007]; 135000 [Ghazi 2007]
Temperature optimum in Aspergillus aculeatus: 65 [Ghazi 2007]
pH stability in Aspergillus aculeatus: 3.5 24 h, about 65% loss of activity [Ghazi 2007]; 4 24 h, about 50% loss of activity [Ghazi 2007]; 5.5 7.5 24 h, stable, pH stability is assayed in the presence of high concentration of a carbohydrate (600 g/l alpha-D-methylglucopyranoside) [Ghazi 2007]; 8 24 h, about 20% loss of activity [Ghazi 2007]; 9 24 h, about 30% loss of activity [Ghazi 2007]
Application in Aspergillus aculeatus: synthesis high transferase/hydrolase ratio confers it a great potential for the industrial production of prebiotic fructooligosaccharides [Ghazi 2007]
KM (mM) in Aspergillus aculeatus: 27 sucrose 60°C, pH 5.5, hydrolytic activity [Ghazi 2007]; 535 sucrose 60°C, pH 5.5, transferase activity [Ghazi 2007]
Specific activity (µmol/min/mg) in Aspergillus aculeatus: 2635 [Ghazi 2007]
Temperature Range [°C] in Aspergillus aculeatus: 40 75 40°C: about 60% ofmaximal activity, 75°C: about 80% of maximal activity [Ghazi 2007]
Temperature Stability [°C] in Aspergillus aculeatus: 55 24 h, stable up to [Ghazi 2007]; 60 24 h, about 5% loss of activity [Ghazi 2007]; 65 24 h, about 50% loss of activity [Ghazi 2007]
kcat (1/s) in Aspergillus aculeatus: 775 sucrose 60°C, pH 5.5, hydrolytic activity [Ghazi 2007]; 16200 sucrose 60°C, pH 5.5, transferase activity [Ghazi 2007]
pH Optimum in Aspergillus aculeatus: 5 7 substrate sucrose [Ghazi 2007]
pH Range in Aspergillus aculeatus: 4 8 pH 4.0: about 50% of maximal activity, pH 8.0: about 79% of maximal activity [Ghazi 2007]

Protein in Agave tequilana: SST1 (A7RDD3) (var. azul) [Avila-Fernandez 2007, Suarez-Gonzalez 2014]; SST1 (A7RDD3) [Garcia-Perez 2016, Mellado-Mojica 2017]
Substrates and products in Agave tequilana: 1-kestose -> nystose + D-fructose (product: plus sucrose as a secondary product) [Avila-Fernandez 2007]; sucrose + sucrose -> 1-kestose + D-glucose (product: no production of nystose or fructose from glucose) [Avila-Fernandez 2007]; 2 1-kestose -> 1-nystose + ? [Mellado-Mojica 2017]; 2 sucrose -> D-glucose + beta-D-fructofuranosyl-(2->1)-beta-D-fructofuranosyl alpha-D-glucopyranoside (beta-D-fructofuranosyl-(2->1)-beta-D-fructofuranosyl alpha-D-glucopyranoside i.e. 1-kestose) [Mellado-Mojica 2017]
Inhibitors (-) in Agave tequilana: Ag+ (10 mM, up to 90% inhibition) [Garcia-Perez 2016]; Hg2+ (10 mM, up to 90% inhibition) [Garcia-Perez 2016]; sodium deoxycholate (10 mM, 32% inhibition) [Garcia-Perez 2016]; jasmonic acid methyl ester at 0.2 mM is toxic to the plant [Suarez-Gonzalez 2014]
kcat in Agave tequilana: 4.3 s-1 for sucrose (pH 5.5, 30°C) [Avila-Fernandez 2007]
Specific activity in Agave tequilana: 231 µmol/min/mg (pH 5.5, 30°C) [Avila-Fernandez 2007]
Expression in Agave tequilana: up-regulated (exogenous application of 1 mM salicylic acid induces a 36fold accumulation of fructooligosaccharide (FOS) of various degrees of polymerization in stems. 50 mM abscisic acid, 8% sucrose, and 1.0 mg/L kinetin also lead to a significant accumulation of low and high degrees of polymerization FOS in this species) [Suarez-Gonzalez 2014]
Localisation in Agave tequilana: vacuole (activities appeared in all plant developmental stages) [Mellado-Mojica 2017]
Source tissue in Agave tequilana: leaf [Suarez-Gonzalez 2014]; semi-quantitative reverse transcriptase-PCR enzyme expression analysis in leaf and stem tissues [Suarez-Gonzalez 2014]; stem [Suarez-Gonzalez 2014]
Subunits in Agave tequilana: x * 75000, SDS-PAGE [Avila-Fernandez 2007]
Molecular weight in Agave tequilana: 75000 Da (x * 75000, SDS-PAGE) [Avila-Fernandez 2007]
pH optimum in Agave tequilana: 5.5 [Avila-Fernandez 2007]
Temperature optimum in Agave tequilana: 25-30 °C [Avila-Fernandez 2007]
pH stability in Agave tequilana: 5.5 (optimal stability at) [Avila-Fernandez 2007]
Thermal stability in Agave tequilana: 25 °C (optimal stability at) [Avila-Fernandez 2007]; 35 °C (rapid inactivation above) [Avila-Fernandez 2007]
Crystal structure in Agave tequilana: computational model based on fructan 1-exohydrolase IIa, PDB entry 1st8 [Avila-Fernandez 2007]
Cloning in Agave tequilana: expression in Pichia pastoris [Avila-Fernandez 2007]; gene 1-SST, semi-quantitative reverse transcriptase-PCR enzyme expression analysis [Suarez-Gonzalez 2014]
Names used in Agave tequilana: 1-SST [Garcia-Perez 2016, Suarez-Gonzalez 2014, Mellado-Mojica 2017]; sucrose:sucrose 1-fructosyltransferase [Suarez-Gonzalez 2014, Mellado-Mojica 2017]

Protein in Asparagus officinalis: studied in [Shiomi 1980, Chevalier 1993, Yun 1996, Shiomi 2007]
Substrates and products in Asparagus officinalis: sucrose + 6G(1-beta-fructofuranosyl)2-sucrose -> D-glucose + 1F-beta-fructofuranosyl-6G(1-beta-fructofuranosyl)2-sucrose [Shiomi 1980]; sucrose + neokestose -> D-glucose + 1F,6G-di-beta-fructofuranosylsucrose [Shiomi 1980]; sucrose + sucrose -> D-glucose + 1F-beta-D-fructosylsucrose [Shiomi 1980, Chevalier 1993, Yun 1996]; sucrose + sucrose <=> D-glucose + 1F-beta-D-fructosylsucrose [Shiomi 1980]
Inhibitors (-) in Asparagus officinalis: Ag+ (1 mM, 71% inhibition) [Shiomi 1980]; Hg2+ (0.1 mM, 81% inhibition) [Shiomi 1980]; Mn2+ (1.0 mM, 75% inhibition) [Shiomi 1980]; PCMB (0.12 mM, 22% inhibition) [Shiomi 1980]; K+ (no inhibition by KCl) [Chevalier 1993]; Mn2+ [Chevalier 1993]; Ag+ [Yun 1996]; Hg2+ [Yun 1996]
KM in Asparagus officinalis: 0.11 mM for sucrose [Shiomi 1980]
Specific activity in Asparagus officinalis: 2.97 µmol/min/mg [Shiomi 1980]
Source tissue in Asparagus officinalis: root [Shiomi 1980, Yun 1996]; stem [Chevalier 1993]; spear (green spear. During storage, activity of sucrose:sucrose fructosyltransferase does not vary in the bottom portion but initially increase in the middle and top portions) [Shiomi 2007]
Molecular weight in Asparagus officinalis: 65000 Da (gel filtration) [Shiomi 1980]
pH optimum in Asparagus officinalis: 5 [Shiomi 1980]
pH stability in Asparagus officinalis: 4-8 (30°C, stable) [Shiomi 1980]
Thermal stability in Asparagus officinalis: 30 °C (pH 4.0-8.0, 30 min, stable) [Shiomi 1980]; 45 °C (pH 5.0-6.5, 50% loss of activity after 30 min, pH 4.0 and pH 8.0, more than 90% loss of activity after 30 min) [Shiomi 1980]; 60 °C (10 min, 82% loss of activity) [Shiomi 1980]
Application in Asparagus officinalis: nutrition (during storage, activity of sucrose:sucrose fructosyltransferase does not vary in the bottom portion of asparagus spear, but initially increase in the middle and top portions) [Shiomi 2007]

Protein in Lolium perenne: studied in [Chalmers 2003]; Q84RM0 (perennial ryegrass, cultivar Aberystwyth S23) [Hisano 2008]; Q84RM0 (perennial ryegrass) [Lasseur 2009]; B0I1Q7 (isoform 6G-FFT2) [Rasmussen 2014]
Substrates and products in Lolium perenne: sucrose + sucrose -> 1-kestose + D-glucose (product: plus small amounts of nystose) [Chalmers 2003]; 6-kestose -> bifurcose [Hisano 2008]; neo-kestose -> 1G-kestotetraose + 6G-kestotetraose [Hisano 2008]; sucrose + sucrose -> D-glucose + 1-kestose [Hisano 2008]; sucrose + sucrose -> D-glucose + 1-kestose (1-SST uses sucrose as a preferential donor and acceptor substrate, 1-SST can only create a beta(2->1) linkage between two fructosyl residues) [Lasseur 2009]
KM in Lolium perenne: 272 mM for sucrose (wild type enzyme, in 50 mM sodium acetate buffer, pH 5.0, at 30°C) [Lasseur 2009]
Expression in Lolium perenne: up-regulated (mRNA levels of the 1-SST gene first increases, but then decreases before increasing again during a longer period of cold treatment) [Hisano 2008]
Source tissue in Lolium perenne: leaf (young leaf bases and mature leaf sheats) [Chalmers 2003]; leaf [Hisano 2008]; plant crown [Hisano 2008]; leaf blade the relative expression of the fructan biosynthetic genes 1-SST and 6-SFT, encoding sucrose:sucrose 1-fructosyltransferase and sucrose:fructan 6-fructosyltransferase, respectively, and 6G-FFT/1-FFT isoform 6G-FFT 2 correlates positively with the accumulation of fructans in both blades and pseudostems. Isoform 6G-FFT 2 is highly expressed in cultivar E, that accumulatss the highest levels of fructans in this study [Rasmussen 2014]; pseudostem the relative expression of the fructan biosynthetic genes 1-SST and 6-SFT, encoding sucrose:sucrose 1-fructosyltransferase and sucrose:fructan 6-fructosyltransferase, respectively, and 6G-FFT/1-FFT isoform 6G-FFT 2 correlates positively with the accumulation of fructans in both blades and pseudostems. Isoform 6G-FFT 2 is highly expressed in cultivar E, that accumulatss the highest levels of fructans in this study [Rasmussen 2014]
Subunits in Lolium perenne: x * 70000, SDS-PAGE [Chalmers 2003]
Molecular weight in Lolium perenne: 70000 Da (x * 70000, SDS-PAGE) [Chalmers 2003]
Stability in Lolium perenne: several attempts to purify 1-SST are unsuccessful, probably due to the instability of the enzyme and/or the rather low concentration in the yeast's expression medium [Lasseur 2009]
Cloning in Lolium perenne: expressed in Pichia pastoris [Hisano 2008, Lasseur 2009]
Purification in Lolium perenne: ammonium sulfate precipitation, several attempts (concanavalin A, Mono Q, Mono S) to further purify 1-SST are unsuccessful, probably due to the instability of the enzyme and/or the rather low concentration in the yeast's expression medium [Lasseur 2009]
Application in Lolium perenne: agriculture the presence of distinct 6G-FFT sequence variants appears to be associated with the capacity of high sugar-content grasses to accumulate higher fructan levels particularly at warmer temperatures [Rasmussen 2014]
Names used in Lolium perenne: 1-SST [Hisano 2008, Lasseur 2009]; sucrose:sucrose 1-fructosyltransferase [Hisano 2008, Lasseur 2009]; 6G-FFT2 [Rasmussen 2014]

Protein in Rhodotorula sp.: studied in [Hernalsteens 2008]
Natural substrates and products in Rhodotorula sp.: sucrose + sucrose -> D-glucose + 1-kestose [Hernalsteens 2008]
Metals and ions in Rhodotorula sp.: CuSO4 (121% activity at 10 mM) [Hernalsteens 2008]
Inhibitors (-) in Rhodotorula sp.: CaCl2 (69% residual activity at 10 mM) [Hernalsteens 2008]; Citric acid (65% residual activity at 10 mM) [Hernalsteens 2008]; KCl (40% residual activity at 10 mM) [Hernalsteens 2008]; MnCl2 (99% residual activity at 10 mM) [Hernalsteens 2008]; NaCl (74% residual activity at 10 mM) [Hernalsteens 2008]; ZnSO4 (68% residual activity at 10 mM) [Hernalsteens 2008]
Specific activity in Rhodotorula sp.: 0.5 µmol/min/mg (crude extract) [Hernalsteens 2008]; 75.4 µmol/min/mg (after 150.8fold purification) [Hernalsteens 2008]
Localisation in Rhodotorula sp.: extracellular [Hernalsteens 2008]
Subunits in Rhodotorula sp.: homodimer (2 * 77000, SDS-PAGE) [Hernalsteens 2008]
Molecular weight in Rhodotorula sp.: 77000 Da (2 * 77000, SDS-PAGE) [Hernalsteens 2008]; 170000 Da (gel filtration) [Hernalsteens 2008]
pH optimum in Rhodotorula sp.: 5 (around pH 5.0) [Hernalsteens 2008]
Temperature optimum in Rhodotorula sp.: 65-70 °C [Hernalsteens 2008]
Thermal stability in Rhodotorula sp.: 66 °C (very stable at temperatures below 66°C, the half-life of the enzyme decreases very quickly at temperatures above 66°C) [Hernalsteens 2008]
Purification in Rhodotorula sp.: Q sepharose column chromatography [Hernalsteens 2008]
Names used in Rhodotorula sp.: fructooligosaccharide-producing extracellular enzyme [Hernalsteens 2008]; fructosyl-transferase [Hernalsteens 2008]; FTA [Hernalsteens 2008]

Protein in Aspergillus foetidus: studied in [Rehm 1998]; O42801 [Olarte-Avellaneda 2018]
Substrates and products in Aspergillus foetidus: sucrose + sucrose -> D-glucose + 1F-beta-D-fructosylsucrose [Rehm 1998]; in silico evaluation of the interactions between substrate and native fructooligosaccharides-synthesizing enzyme from fungus, docking study and molecular dynamic simulation, comparison with other fungal fructooligosaccharides-synthesizing enzymes, overview [Olarte-Avellaneda 2018]
Function in Aspergillus foetidus: evolution (fungal FOS-synthesizing enzymes are sucrose-sucrose 1-fructosyltransferases (1-SST) with a conserved catalytic cavity representing a chimeric sequence from plant invertases and transferases) [Olarte-Avellaneda 2018]; physiological function (the enzyme is involved in the production of fructooligosaccharides) [Olarte-Avellaneda 2018]
Post-translational modification in Aspergillus foetidus: glycoprotein (the enzyme is extensively glycosylated) [Rehm 1998]
Subunits in Aspergillus foetidus: dimer (2 * 90000, SDS-PAGE) [Rehm 1998]; three-dimensional structure modeling [Olarte-Avellaneda 2018]
Molecular weight in Aspergillus foetidus: 90000 Da (2 * 90000, SDS-PAGE) [Rehm 1998]; 180000 Da (gel filtration) [Rehm 1998]
Temperature optimum in Aspergillus foetidus: 45 °C [Olarte-Avellaneda 2018]
Cloning in Aspergillus foetidus: expression in Saccharomyces cerevisiae [Rehm 1998]
Names used in Aspergillus foetidus: 1-SST [Olarte-Avellaneda 2018]; sucrose-sucrose 1-fructosyltransferase [Olarte-Avellaneda 2018]

Protein in Agave vera cruz: studied in [Satyanarayana 1976, Yun 1996]
Substrates and products in Agave vera cruz: free fructose, glucose and raffinose also serves as acceptor for fructose units [Satyanarayana 1976]; sucrose + sucrose <=> D-glucose + 1F-beta-D-fructosylsucrose [Satyanarayana 1976]; sucrose + sucrose -> D-glucose + 1F-beta-D-fructosylsucrose [Yun 1996]
Metals and ions in Agave vera cruz: Cu2+ (activates) [Satyanarayana 1976]; Mg2+ (activates) [Satyanarayana 1976, Yun 1996]
Activators (+) in Agave vera cruz: cysteine (activates) [Satyanarayana 1976]
Inhibitors (-) in Agave vera cruz: Ag+ [Satyanarayana 1976, Yun 1996]; PCMB [Satyanarayana 1976]; UDP [Satyanarayana 1976]; Hg2+ [Yun 1996]
KM in Agave vera cruz: 1.8 mM for sucrose [Satyanarayana 1976]
Molecular weight in Agave vera cruz: 62000 Da (gel filtration) [Satyanarayana 1976]
pH optimum in Agave vera cruz: 5.7 [Satyanarayana 1976]
Temperature optimum in Agave vera cruz: 37 °C [Satyanarayana 1976]

Protein in Agave americana: studied in [Yun 1996]
Substrates and products in Agave americana: sucrose + sucrose -> D-glucose + 1F-beta-D-fructosylsucrose [Yun 1996]
Metals and ions in Agave americana: Ca2+ (activates) [Yun 1996]; Co2+ (activates) [Yun 1996]; Li+ (activates) [Yun 1996]; Mg2+ (activates) [Yun 1996]
Inhibitors (-) in Agave americana: Ag+ [Yun 1996]; Al3+ [Yun 1996]; Hg2+ [Yun 1996]; Pb2+ [Yun 1996]; Sn2+ [Yun 1996]

Protein in Phleum pratense: timothy grass [Tamura 2009]
Substrates and products in Phleum pratense: sucrose + sucrose -> D-glucose + 1-kestose (1-SST activity is about 5times higher than 6-SST activity when the protein is incubated with sucrose for short periods) [Tamura 2009]; sucrose + sucrose -> D-glucose + 6-kestose (FT1 has high affinity for 6-kestose and low affinity for 1-kestose) [Tamura 2009]
Expression in Phleum pratense: up-regulated (FT1 transcription is readily induced under high sucrose or cold conditions associated with increased sucrose:sucrose 6-fructosyltransferase activity) [Tamura 2009]
pH optimum in Phleum pratense: 5.2 [Tamura 2009]
Cloning in Phleum pratense: expressed in Pichia pastoris [Tamura 2009]
Names used in Phleum pratense: 1-SST [Tamura 2009]; 6-SST [Tamura 2009]; FT1 (FT1 shows invertase, sucrose:fructan 6-fructosyltransferase, and sucrose:sucrose 1-fructosyltransferase activities) [Tamura 2009]; sucrose:sucrose 1-fructosyltransferase [Tamura 2009]; sucrose:sucrose 6-fructosyltransferase [Tamura 2009]

Protein in Taraxacum officinale: studied in [Van den Ende 1993, Yun 1996]
Natural substrates and products in Taraxacum officinale: sucrose + sucrose -> D-glucose + 1F-beta-D-fructosylsucrose (key enzyme initiating fructan synthesis) [Van den Ende 1993]
Substrates and products in Taraxacum officinale: sucrose + sucrose -> D-glucose + 1F-beta-D-fructosylsucrose [Van den Ende 1993, Yun 1996]
Source tissue in Taraxacum officinale: receptacle (at the flowering stage) [Van den Ende 1993]; root (at the flowering stage. At the pre-flowering stage the 1-SST mRNA concentration and the 1-SST activity are higher in root phloem than in xylem) [Van den Ende 1993]; stem (at the flowering stage) [Van den Ende 1993]
Post-translational modification in Taraxacum officinale: glycoprotein (the enzyme contains six potential N-glycosylation sites) [Van den Ende 1993]
Subunits in Taraxacum officinale: x * 61500, calculation from nucleotide sequence [Van den Ende 1993]
Molecular weight in Taraxacum officinale: 61500 Da (x * 61500, calculation from nucleotide sequence) [Van den Ende 1993]

Protein in Cynara cardunculus var. scolymus: studied in [Hellwege 1997]
Natural substrates and products in Cynara cardunculus var. scolymus: sucrose + sucrose -> D-glucose + 1F-beta-D-fructosylsucrose (the enzyme is the entry point of fructan synthesis, giving rise to the accumulation of 1-kestose and nystose on expression in plant storage organs) [Hellwege 1997]
Substrates and products in Cynara cardunculus var. scolymus: sucrose + sucrose -> D-glucose + 1F-beta-D-fructosylsucrose (product: 1-kestose is the only fructan product) [Hellwege 1997]
Inhibitors (-) in Cynara cardunculus var. scolymus: Ag+ [Hellwege 1997]; Cu2+ [Hellwege 1997]; Zn2+ [Hellwege 1997]
Source tissue in Cynara cardunculus var. scolymus: disc [Hellwege 1997]; primary root [Hellwege 1997]
Cloning in Cynara cardunculus var. scolymus: subcloned into a pUC18 derivative and expressed in tobacco protoplasts under the control of the cauliflower mosaic virus 35S RNA promotor [Hellwege 1997]

Protein in Vernonia herbacea: studied in [Portes 2006, Portes 2008]
Substrates and products in Vernonia herbacea: sucrose + sucrose -> D-glucose + 1F-beta-D-fructosylsucrose [Portes 2006]; sucrose + sucrose -> D-glucose + 1-kestose [Portes 2008]
Expression in Vernonia herbacea: down-regulated (SST-1 is drastically diminished when cold (5°C) and/or excision are imposed) [Portes 2008]; up-regulated (plants at the vegetative stage present high 1-sucrose:sucrose fructosyltransferase in the distal regionof the rhizophores) [Portes 2008]
Source tissue in Vernonia herbacea: rhizophore (high 1-SST activity in the vegetative phase and low activity in the sprouting phase. In induced sprouting highest activity is detected in the median region) [Portes 2006]; rhizophore [Portes 2008]
Names used in Vernonia herbacea: 1-SST [Portes 2006, Portes 2008]; 1-sucrose:sucrose fructosyltransferase [Portes 2008]

Protein in Aureobasidium sp.: studied in [Yun 1996]
Substrates and products in Aureobasidium sp.: sucrose + sucrose -> D-glucose + 1F-beta-D-fructosylsucrose [Yun 1996]
Metals and ions in Aureobasidium sp.: Mg2+ (activates) [Yun 1996]
Inhibitors (-) in Aureobasidium sp.: Cu2+ [Yun 1996]; Hg2+ [Yun 1996]; Pb2+ [Yun 1996]
Stability in Aureobasidium sp.: operational stability in continous culture is 30 days [Yun 1996]
Application in Aureobasidium sp.: nutrition (production of fructooligosaccharides from sucrose as alternative sweeteners with low calories, no cariogenicity, safety for diabetic and bifidus-stimulating functionality. The production yield of fructooligosaccharides using enzymes originated from plants is low and mass production of the enzyme is quite limited by seasonal conditions. Therefore industrial production depends chiefly on fungal enzymes) [Yun 1996]

Protein in Agave inaequidens: studied in [Suarez-Gonzalez 2014]
Expression in Agave inaequidens: up-regulated (0.2 mM jasmonic acid methyl ester induces a 85fold accumulation of fructooligosaccharide (FOS) in the stems of Agave inaequidens. Significant FOS accumulation in this species also occurs in response to treatments with 1 mM salicylic acid, 8% sucrose, and 10% polyethylene glycol) [Suarez-Gonzalez 2014]
Source tissue in Agave inaequidens: leaf [Suarez-Gonzalez 2014]; semi-quantitative reverse transcriptase-PCR enzyme expression analysis in leaf and stem tissues [Suarez-Gonzalez 2014]; stem [Suarez-Gonzalez 2014]
Cloning in Agave inaequidens: gene 1-FFT, semi-quantitative reverse transcriptase-PCR enzyme expression analysis [Suarez-Gonzalez 2014]
Names used in Agave inaequidens: 1-SST [Suarez-Gonzalez 2014]; sucrose:sucrose 1-fructosyltransferase [Suarez-Gonzalez 2014]

Protein in Cenchrus americanus: studied in [Asthir 1995]
Substrates and products in Cenchrus americanus: sucrose + sucrose -> D-glucose + 1F-beta-D-fructosylsucrose [Asthir 1995]
KM in Cenchrus americanus: 74 mM for sucrose [Asthir 1995]
Source tissue in Cenchrus americanus: caryopsis [Asthir 1995]
Molecular weight in Cenchrus americanus: 70500 Da [Asthir 1995]
pH optimum in Cenchrus americanus: 5 [Asthir 1995]
Purification in Cenchrus americanus: partial [Asthir 1995]

Protein in Agropyron sp.: Agropyron cristatum Gaertn. * Agropyron desertorum Schult [Chatterton 1988]
Substrates and products in Agropyron sp.: sucrose + sucrose -> D-glucose + 1F-beta-D-fructosylsucrose [Chatterton 1988]
Inhibitors (-) in Agropyron sp.: Ca2+ (CaCl2) [Chatterton 1988]; CsCl2 [Chatterton 1988]
pH optimum in Agropyron sp.: 5 [Chatterton 1988]
Temperature optimum in Agropyron sp.: 30 °C [Chatterton 1988]

Protein in Agave tequilana Weber: SST1 (A7RDD3) (var. azul) [Avila-Fernandez 2007]; SST1 (A7RDD3) [Mellado-Mojica 2017]
Substrates and products in Agave tequilana Weber: 1-kestose -> nystose + D-fructose (product: plus sucrose as a secondary product) [Avila-Fernandez 2007]; sucrose + sucrose -> 1-kestose + D-glucose (product: no production of nystose or fructose from glucose) [Avila-Fernandez 2007]; 2 1-kestose -> 1-nystose + ? [Mellado-Mojica 2017]; 2 sucrose -> D-glucose + beta-D-fructofuranosyl-(2->1)-beta-D-fructofuranosyl alpha-D-glucopyranoside (beta-D-fructofuranosyl-(2->1)-beta-D-fructofuranosyl alpha-D-glucopyranoside i.e. 1-kestose) [Mellado-Mojica 2017]

Protein in Bromus pictus: studied in [Puebla 1999]
Natural substrates and products in Bromus pictus: sucrose + sucrose -> D-glucose + 1F-beta-D-fructosylsucrose (the enzyme initiates fructan biosynthesis) [Puebla 1999]
Substrates and products in Bromus pictus: sucrose + sucrose -> D-glucose + 1F-beta-D-fructosylsucrose [Puebla 1999]
Specific activity in Bromus pictus: direct and rapid colorimetric procedure for the assay of plant extracts [Puebla 1999]
Source tissue in Bromus pictus: shoot [Puebla 1999]

Protein in Pachysandra terminalis: studied in [Van den Ende 2011]
Temperature range in Pachysandra terminalis: 30 °C (the native enzyme shows minor sucrose:sucrose 1-fructosyltransferase side activities at 0°C but higher sucrose:sucrose 1-fructosyltransferase side activities at 30°C) [Van den Ende 2011]
Names used in Pachysandra terminalis: 1-SST [Van den Ende 2011]; Suc:Suc 1-fructosyltransferase [Van den Ende 2011]; sucrose:sucrose 1-fructosyltransferase [Van den Ende 2011]

Protein in Secale cereale: 1-SST (I3RTA4) (cultivar Prima) [Diedhiou 2012]
Substrates and products in Secale cereale: sucrose + sucrose -> D-glucose + 1F-beta-D-fructosylsucrose [Diedhiou 2012]
Expression in Secale cereale: down-regulated (the enzyme is down-regulated during the 2 to 4 days after imbibition germination) [Diedhiou 2012]
Names used in Secale cereale: 1-SST [Diedhiou 2012]; sucrose:sucrose-1-fructosyltransferase [Diedhiou 2012]

Protein in Polymnia sonchifolia: studied in [Itaya 2002]
Substrates and products in Polymnia sonchifolia: sucrose + sucrose -> D-glucose + 1F-beta-D-fructosylsucrose [Itaya 2002]
Source tissue in Polymnia sonchifolia: rhizophore (activity increase up to 8 months of cultivation, decreasing to initial values at the end of the growth period) [Itaya 2002]; tuberous root (higher activitiy values are found at the beginning of the tuberization, 3-months-old plants, and at the flowering phase, 7 months-old plants) [Itaya 2002]

Protein in Dactylis glomerata: studied in [Chevalier 1993]
Substrates and products in Dactylis glomerata: sucrose + sucrose -> D-glucose + 1F-beta-D-fructosylsucrose [Chevalier 1993]
Inhibitors (-) in Dactylis glomerata: K+ [Chevalier 1993]
Source tissue in Dactylis glomerata: leaf [Chevalier 1993]

References:
[Itaya 2002] Itaya, N.M.; Machado de Carvalho, M.A.; Figueiredo-Ribeiro, R.D.C.L. Fructosyl transferase and hydrolase activities in rhizophores and tuberous roots upon growth of Polymnia sonchifolia (Asteraceae) (2002), Physiol. Plant., 116, 451-459.
[Asthir 1995] Asthir, B.; Singh, R.; Gupta, A.K. Sucrose-sucrose fructosyltransferase in relation to fructans in developing grains of pearl millet, Pennisetum americanum (1995), Indian J. Exp. Biol., 33, 233-235.
[Shiomi 1980] Shiomi, N.; Izawa, M. Purification and characterization of sucrose:sucrose 1-fructosyltransferase from the roots of Asparagus (Asparagus officinalis L.) (1980), Agric. Biol. Chem., 44, 603-614.
[Chevalier 1993] Chevalier, P.M.; Rupp, R.A. Inhibition of sucrose:sucrose fructosyl transferase by cationic and ionic strength (1993), Plant Physiol., 101, 589-594.
[Van den Ende 1993] Van den Ende, W.; Van Laere, A. Purification and properties of an invertase with sucrose:sucrose fructosyltransferase (SST) activity from the roots of Cichorium intybus L (1993), New Phytol., 123, 31-37.
[Rehm 1998] Rehm, J.; Willmitzer, L.; Heyer, A.G. Production of 1-kestose in transgenic yeast expressing a fructosyltransferase from Aspergillus foetidus (1998), J. Bacteriol., 180, 1305-1310.
[Hellwege 1997] Hellwege, E.M.; Gritscher, D.; Willmitzer, L.; Heyer, A.G. Transgenic potato tubers accumulate high levels of 1-kestose and nystose: functional identification of a sucrose sucrose 1-fructosyltransferase of artichoke (Cynara scolymus) blossom disks (1997), Plant J., 12, 1057-1065.
[Puebla 1999] Puebla, A.F.; Battaglia, M.E.; Salerno, G.L.; Pontis, H.G. Sucrose-sucrose fructosyl transferase activity: A direct and rapid colorimetric procedure for the assay of plant extracts (1999), Plant Physiol. Biochem., 37, 699-702.
[Chatterton 1988] Chatterton, N.J.; Harrison, P.A.; Thornley, W.R.; Bennett, J.H. Characterization of sucrose:sucrose fructosyltransferase from crested wheatgrass (1988), New Phytol., 109, 29-33.
[Satyanarayana 1976] Satyanarayana, M.N. Biosynthesis of oligosaccharides and fructans in Agave vera cruz: I. Properties of a partially purified transfructosylase (1976), Indian J. Biochem. Biophys., 13, 261-266.
[Yun 1996] Yun, J.W. Fructooligosaccharides - occurence, preparation, and application (1996), Enzyme Microb. Technol., 19, 107-117.
[Chalmers 2003] Chalmers, J.; Johnson, X.; Lidgett, A.; Spangenberg, G. Isolation and characterisation of a sucrose: sucrose 1-fructosyltransferase gene from perennial ryegrass (Lolium perenne) (2003), J. Plant Physiol., 160, 1385-1391.
[Portes 2006] Portes, M.T.; Carvalho, M.A. Spatial distribution of fructans and fructan metabolizing enzymes in rhizophores of Vernonia herbacea (Vell.) Rusby (Asteraceae) in different developmental phases (2006), Plant Sci., 170, 624-633.
[Ghazi 2007] Ghazi, I.; Fernandez-Arrojo, L.; Garcia-Arellano, H.; Ferrer, M.; Ballesteros, A.; Plou, F.J. Purification and kinetic characterization of a fructosyltransferase from Aspergillus aculeatus (2007), J. Biotechnol., 128, 204-211.
[Shiomi 2007] Shiomi, N.; Benkeblia, N.; Onodera, S.; Omori, T.; Takahashi, N.; Fujishima, M.; Yoshihira, T.; Kosaka, S. Saccharide and fructooligosaccharide contents, and invertase, 1-KHE, 1-SST, 1-FET and 6G-FFT activities in green asparagus spears during storage: effects of temperature and spear portion (2007), J. Appl. Glycosci., 54, 187-194.
[Hisano 2008] Hisano, H.; Kanazawa, A.; Yoshida, M.; Humphreys, M.O.; Iizuka, M.; Kitamura, K.; Yamada, T. Coordinated expression of functionally diverse fructosyltransferase genes is associated with fructan accumulation in response to low temperature in perennial ryegrass (2008), New Phytol., 178, 766-780.
[Avila-Fernandez 2007] Avila-Fernandez, A.; Olvera-Carranza, C.; Rudino-Pinera, E.; Cassab, G.I.; Nieto-Sotelo, J.; Lopez-Munguia, A. Molecular characterization of sucrose:sucrose 1-fructosyltransferase (1-SST) from Agave tequilana Weber var. azul (2007), Plant Sci., 173, 478-486.
[Portes 2008] Portes, M.T.; Figueiredo-Ribeiro, R.d.e..C.; de Carvalho, M.A. Low temperature and defoliation affect fructan-metabolizing enzymes in different regions of the rhizophores of Vernonia herbacea (2008), J. Plant Physiol., 165, 1572-1581.
[Hernalsteens 2008] Hernalsteens, S.; Maugeri, F. Purification and characterisation of a fructosyltransferase from Rhodotorula sp. (2008), Appl. Microbiol. Biotechnol., 79, 589-596.
[Tamura 2009] Tamura, K.; Kawakami, A.; Sanada, Y.; Tase, K.; Komatsu, T.; Yoshida, M. Cloning and functional analysis of a fructosyltransferase cDNA for synthesis of highly polymerized levans in timothy (Phleum pratense L.) (2009), J. Exp. Bot., 60, 893-905.
[Lasseur 2009] Lasseur, B.; Schroeven, L.; Lammens, W.; Le Roy, K.; Spangenberg, G.; Manduzio, H.; Vergauwen, R.; Lothier, J.; Prudhomme, M.P.; Van den Ende, W. Transforming a fructan:fructan 6G-fructosyltransferase from perennial ryegrass into a sucrose:sucrose 1-fructosyltransferase (2009), Plant Physiol., 149, 327-339.
[Van den Ende 2011] Van den Ende, W.; Coopman, M.; Clerens, S.; Vergauwen, R.; Le Roy, K.; Lammens, W.; Van Laere, A. Unexpected presence of graminan- and levan-type fructans in the evergreen frost-hardy eudicot Pachysandra terminalis (Buxaceae): purification, cloning, and functional analysis of a 6-SST/6-SFT enzyme (2011), Plant Physiol., 155, 603-614.
[Diedhiou 2012] Diedhiou, C.; Gaudet, D.; Liang, Y.; Sun, J.; Lu, Z.X.; Eudes, F.; Laroche, A. Carbohydrate profiling in seeds and seedlings of transgenic triticale modified in the expression of sucrose:sucrose-1-fructosyltransferase (1-SST) and sucrose:fructan-6-fructosyltransferase (6-SFT) (2012), J. Biosci. Bioeng., 114, 371-378.
[Olarte-Avellaneda 2018] Olarte-Avellaneda, S.; Rodriguez-Lopez, A.; Patino, J.D.; Almeciga-Diaz, C.J.; Sanchez, O.F. In silico analysis of the structure of fungal fructooligosaccharides-synthesizing enzymes (2018), Interdiscip. Sci., 10, 53-67.
[Garcia-Perez 2016] Garcia-Perez, M.; Lopez, M. Factors affecting fructosyltransferases and fructan exohydrolase activities in Agave tequilana Weber var. azul (2016), J. Plant Biochem. Biotechnol., 25, 147-154.
[Suarez-Gonzalez 2014] Suarez-Gonzalez, E.M.; Lopez, M.G.; Delano-Frier, J.P.; Gomez-Leyva, J.F. Expression of the 1-SST and 1-FFT genes and consequent fructan accumulation in Agave tequilana and A. inaequidens is differentially induced by diverse (a)biotic-stress related elicitors (2014), J. Plant Physiol., 171, 359-372.
[Rasmussen 2014] Rasmussen, S.; Parsons, A.J.; Xue, H.; Liu, Q.; Jones, C.S.; Ryan, G.D.; Newman, J.A. Transcript profiling of fructan biosynthetic pathway genes reveals association of a specific fructosyltransferase isoform with the high sugar trait in Lolium perenne (2014), J. Plant Physiol., 171, 475-485.
[Mellado-Mojica 2017] Mellado-Mojica, E.; Gonzalez de la Vara, L.E.; Lopez, M.G. Fructan active enzymes (FAZY) activities and biosynthesis of fructooligosaccharides in the vacuoles of Agave tequilana c variety plants of different age (2017), Planta, 245, 265-281 .